Rosmarinic Acid
Homo sapiens, Comparative Toxicogenomics Database, MeSH D000097123

Rosmarinic Acid results in increased expression of mRNA:
- CAT, GPX1, GSTO1, HMOX1, NFE2L2, NQO1, SOD1, SOD2 (PMID 31610155)
- CASP3, CASP8 (PMID 36863647)

Rosmarinic Acid results in decreased activity of protein:
- MAOA, MAOB (PMID 27270453)
- KCNU1 (PMID 30009954)
- PARG (PMID 19840838)

Rosmarinic Acid results in decreased expression of protein:
- ADAM17 (PMID 23774263)
- DNMT1 (PMID 21078381)
- KEAP1 (PMID 31610155)

Rosmarinic Acid results in decreased expression of mRNA:
- COL1A1 (PMID 27235791)
- NLRP3 (PMID 36863647)
- SERPINE1 (PMID 26804033)

Rosmarinic Acid results in increased activity of protein:
- CASP8 (PMID 36863647)
- CAT (PMID 31610155)

Rosmarinic Acid results in increased expression of protein:
- NFE2L2 (PMID 31610155)

Interactions in context:
- Rosmarinic Acid inhibits the reaction [[Rosiglitazone co-treated with TF protein co-treated with INS protein co-treated with Dexamethasone co-treated with 1-Methyl-3-isobutylxanthine co-treated with Hydrocortisone co-treated with Triiodothyronine] results in increased expression of ACACA mRNA] (PMID 33476690)
- Rosmarinic Acid inhibits the reaction [Tetradecanoylphorbol Acetate results in increased expression of ADAM17 protein] (PMID 23774263)
- [Rosmarinic Acid inhibits the reaction [Tetradecanoylphorbol Acetate results in increased expression of ADAM17 protein]] which affects the localization of PROCR protein (PMID 23774263)
- [Rosmarinic Acid inhibits the reaction [Tetradecanoylphorbol Acetate results in increased expression of ADAM17 protein]] which results in decreased cleavage of and results in decreased secretion of PROCR protein (PMID 23774263)
- [Rosmarinic Acid results in decreased expression of ADAM17 protein] inhibits the reaction [IL1B protein affects the localization of PROCR protein] (PMID 23774263)
- [Rosmarinic Acid results in decreased expression of ADAM17 protein] inhibits the reaction [IL1B protein results in increased cleavage of and results in increased secretion of PROCR protein] (PMID 23774263)
- [Rosmarinic Acid results in decreased expression of ADAM17 protein] inhibits the reaction [TNF protein affects the localization of PROCR protein] (PMID 23774263)
- [Rosmarinic Acid results in decreased expression of ADAM17 protein] inhibits the reaction [TNF protein results in increased cleavage of and results in increased secretion of PROCR protein] (PMID 23774263)
- Rosmarinic Acid inhibits the reaction [[Rosiglitazone co-treated with TF protein co-treated with INS protein co-treated with Dexamethasone co-treated with 1-Methyl-3-isobutylxanthine co-treated with Hydrocortisone co-treated with Triiodothyronine] results in increased expression of ADIPOQ mRNA] (PMID 33476690)
- Rosmarinic Acid inhibits the reaction [[Rosiglitazone co-treated with TF protein co-treated with INS protein co-treated with Dexamethasone co-treated with 1-Methyl-3-isobutylxanthine co-treated with Hydrocortisone co-treated with Triiodothyronine] results in increased expression of ADIPOQ protein] (PMID 33476690)
- Rosmarinic Acid inhibits the reaction [[lead acetate results in increased abundance of Lead] which results in decreased activity of CAT protein] (PMID 31610155)
- Rosmarinic Acid inhibits the reaction [[lead acetate results in increased abundance of Lead] which results in decreased expression of CAT mRNA] (PMID 31610155)
- Rosmarinic Acid affects the reaction [[Rosiglitazone co-treated with TF protein co-treated with INS protein co-treated with Dexamethasone co-treated with 1-Methyl-3-isobutylxanthine co-treated with Hydrocortisone co-treated with Triiodothyronine] results in increased expression of CEBPA mRNA] (PMID 33476690)
- Rosmarinic Acid inhibits the reaction [[Rosiglitazone co-treated with TF protein co-treated with INS protein co-treated with Dexamethasone co-treated with 1-Methyl-3-isobutylxanthine co-treated with Hydrocortisone co-treated with Triiodothyronine] results in increased expression of CEBPA protein] (PMID 33476690)
- Rosmarinic Acid inhibits the reaction [[Rosiglitazone co-treated with TF protein co-treated with INS protein co-treated with Dexamethasone co-treated with 1-Methyl-3-isobutylxanthine co-treated with Hydrocortisone co-treated with Triiodothyronine] results in increased expression of FABP4 mRNA] (PMID 33476690)
- Rosmarinic Acid inhibits the reaction [[Rosiglitazone co-treated with TF protein co-treated with INS protein co-treated with Dexamethasone co-treated with 1-Methyl-3-isobutylxanthine co-treated with Hydrocortisone co-treated with Triiodothyronine] results in increased expression of FASN mRNA] (PMID 33476690)
- Rosmarinic Acid inhibits the reaction [[lead acetate results in increased abundance of Lead] which results in decreased expression of GPX1 mRNA] (PMID 31610155)
- Rosmarinic Acid inhibits the reaction [[lead acetate results in increased abundance of Lead] which results in decreased expression of GSTO1 mRNA] (PMID 31610155)
- Rosmarinic Acid inhibits the reaction [[lead acetate results in increased abundance of Lead] which results in increased expression of HMOX1 mRNA] (PMID 31610155)
- Rosmarinic Acid inhibits the reaction [[Rosiglitazone co-treated with TF protein co-treated with INS protein co-treated with Dexamethasone co-treated with 1-Methyl-3-isobutylxanthine co-treated with Hydrocortisone co-treated with Triiodothyronine] results in decreased expression of IL10 mRNA] (PMID 33476690)
- Rosmarinic Acid inhibits the reaction [[Rosiglitazone co-treated with TF protein co-treated with INS protein co-treated with Dexamethasone co-treated with 1-Methyl-3-isobutylxanthine co-treated with Hydrocortisone co-treated with Triiodothyronine] results in decreased expression of IL17A mRNA] (PMID 33476690)
- Rosmarinic Acid inhibits the reaction [[Rosiglitazone co-treated with TF protein co-treated with INS protein co-treated with Dexamethasone co-treated with 1-Methyl-3-isobutylxanthine co-treated with Hydrocortisone co-treated with Triiodothyronine] results in increased expression of IL1B mRNA] (PMID 33476690)
- Rosmarinic Acid affects the reaction [[Rosiglitazone co-treated with TF protein co-treated with INS protein co-treated with Dexamethasone co-treated with 1-Methyl-3-isobutylxanthine co-treated with Hydrocortisone co-treated with Triiodothyronine] results in increased expression of PPARGC1A mRNA] (PMID 33476690)
- [Rosmarinic Acid co-treated with Rosiglitazone co-treated with TF protein co-treated with INS protein co-treated with Dexamethasone co-treated with 1-Methyl-3-isobutylxanthine co-treated with Hydrocortisone co-treated with Triiodothyronine] results in decreased expression of NFE2L2 mRNA (PMID 33476690)
- [Rosmarinic Acid co-treated with Rosiglitazone co-treated with TF protein co-treated with INS protein co-treated with Dexamethasone co-treated with 1-Methyl-3-isobutylxanthine co-treated with Hydrocortisone co-treated with Triiodothyronine] results in decreased expression of TGFB1 mRNA (PMID 33476690)
- [Rosmarinic Acid co-treated with Rosiglitazone co-treated with TF protein co-treated with INS protein co-treated with Dexamethasone co-treated with 1-Methyl-3-isobutylxanthine co-treated with Hydrocortisone co-treated with Triiodothyronine] results in increased expression of NFKBIA mRNA (PMID 33476690)
- Rosmarinic Acid inhibits the reaction [[Rosiglitazone co-treated with TF protein co-treated with INS protein co-treated with Dexamethasone co-treated with 1-Methyl-3-isobutylxanthine co-treated with Hydrocortisone co-treated with Triiodothyronine] results in increased expression of PPARA mRNA] (PMID 33476690)
- Rosmarinic Acid inhibits the reaction [[Rosiglitazone co-treated with TF protein co-treated with INS protein co-treated with Dexamethasone co-treated with 1-Methyl-3-isobutylxanthine co-treated with Hydrocortisone co-treated with Triiodothyronine] results in increased expression of PPARD mRNA] (PMID 33476690)
- Rosmarinic Acid inhibits the reaction [[Rosiglitazone co-treated with TF protein co-treated with INS protein co-treated with Dexamethasone co-treated with 1-Methyl-3-isobutylxanthine co-treated with Hydrocortisone co-treated with Triiodothyronine] results in increased expression of PPARG protein] (PMID 33476690)
- Rosmarinic Acid inhibits the reaction [[Rosiglitazone co-treated with TF protein co-treated with INS protein co-treated with Dexamethasone co-treated with 1-Methyl-3-isobutylxanthine co-treated with Hydrocortisone co-treated with Triiodothyronine] results in increased expression of SREBF1 mRNA] (PMID 33476690)
- Rosmarinic Acid inhibits the reaction [[Rosiglitazone co-treated with TF protein co-treated with INS protein co-treated with Dexamethasone co-treated with 1-Methyl-3-isobutylxanthine co-treated with Hydrocortisone co-treated with Triiodothyronine] results in increased expression of UCP1 mRNA] (PMID 33476690)
- Rosmarinic Acid inhibits the reaction [[lead acetate results in increased abundance of Lead] which results in increased expression of KEAP1 protein] (PMID 31610155)
- [lead acetate results in increased abundance of Lead] inhibits the reaction [Rosmarinic Acid results in increased expression of NFE2L2 protein] (PMID 31610155)
- Rosmarinic Acid affects the reaction [[lead acetate results in increased abundance of Lead] which results in increased expression of NFE2L2 mRNA] (PMID 31610155)
- Rosmarinic Acid inhibits the reaction [[lead acetate results in increased abundance of Lead] which results in decreased expression of NQO1 mRNA] (PMID 31610155)
- Rosmarinic Acid inhibits the reaction [Tetradecanoylphorbol Acetate affects the localization of PROCR protein] (PMID 23774263)
- Rosmarinic Acid results in decreased cleavage of and results in decreased secretion of PROCR protein (PMID 23774263)
- Rosmarinic Acid inhibits the reaction [[lead acetate results in increased abundance of Lead] which results in decreased expression of SOD1 mRNA] (PMID 31610155)
- Rosmarinic Acid inhibits the reaction [[lead acetate results in increased abundance of Lead] which results in decreased expression of SOD2 mRNA] (PMID 31610155)

Effects on cell and tissue processes:
- [Rosmarinic Acid results in increased apoptotic process] which results in increased apoptotic body, in Skin, Cell Line, Tumor (PMID 36863647)
- Rosmarinic Acid results in increased apoptotic process, in Skin, Cell Line, Tumor (PMID 36863647)
- Rosmarinic Acid inhibits the reaction [[lead acetate results in increased abundance of Lead] which results in decreased cellular metabolic process], in Hep G2 Cells (PMID 31610155)
- Rosmarinic Acid inhibits the reaction [tert-Butylhydroperoxide results in decreased cellular metabolic process], in Endothelial Cells, Cell Line, Transformed (PMID 38272317)
- Rosmarinic Acid results in decreased cellular metabolic process, in Skin, Cell Line, Tumor (PMID 36863647)
- Rosmarinic Acid results in increased cellular metabolic process, in Blood Cells (PMID 36863647)
- Rosmarinic Acid results in increased DNA catabolic process, endonucleolytic, in Skin, Cell Line, Tumor (PMID 36863647)
- Rosmarinic Acid inhibits the reaction [[lead acetate results in increased abundance of Lead] which results in decreased glutathione transferase activity], in Hep G2 Cells (PMID 31610155)
- Rosmarinic Acid results in increased glutathione transferase activity, in Hep G2 Cells (PMID 31610155)
- Rosmarinic Acid inhibits the reaction [[[Rosiglitazone co-treated with TF protein co-treated with INS protein co-treated with Dexamethasone co-treated with 1-Methyl-3-isobutylxanthine co-treated with Hydrocortisone co-treated with Triiodothyronine] affects glycerol metabolic process] which results in decreased abundance of Glycerol], in Mesenchymal Stem Cells (PMID 33476690)
- Rosmarinic Acid inhibits the reaction [[[lead acetate results in increased abundance of Lead] which results in increased lipid catabolic process] which results in increased abundance of Lipid Peroxides], in Hep G2 Cells (PMID 31610155)
- Rosmarinic Acid inhibits the reaction [[Rosiglitazone co-treated with TF protein co-treated with INS protein co-treated with Dexamethasone co-treated with 1-Methyl-3-isobutylxanthine co-treated with Hydrocortisone co-treated with Triiodothyronine] results in increased lipid droplet formation], in Mesenchymal Stem Cells (PMID 33476690)
- Rosmarinic Acid results in increased negative regulation of acrosome reaction, in Spermatozoa (PMID 30009954)
- Rosmarinic Acid results in increased negative regulation of cytosolic calcium ion concentration, in Spermatozoa (PMID 30009954)
- Rosmarinic Acid results in increased negative regulation of flagellated sperm motility, in Spermatozoa (PMID 30009954)
- [Rosmarinic Acid inhibits the reaction [Tetradecanoylphorbol Acetate results in increased expression of ADAM17 protein]] which affects negative regulation of membrane protein ectodomain proteolysis, in Human Umbilical Vein Endothelial Cells, Cells, Cultured (PMID 23774263)
- Rosmarinic Acid results in increased negative regulation of sperm capacitation, in Spermatozoa (PMID 30009954)
- Rosmarinic Acid inhibits the reaction [Tetradecanoylphorbol Acetate affects positive regulation of membrane protein ectodomain proteolysis], in Human Umbilical Vein Endothelial Cells, Cells, Cultured (PMID 23774263)
- [Rosmarinic Acid results in decreased expression of ADAM17 protein] inhibits the reaction [IL1B protein affects positive regulation of membrane protein ectodomain proteolysis], in Human Umbilical Vein Endothelial Cells, Cells, Cultured (PMID 23774263)
- [Rosmarinic Acid results in decreased expression of ADAM17 protein] inhibits the reaction [TNF protein affects positive regulation of membrane protein ectodomain proteolysis], in Human Umbilical Vein Endothelial Cells, Cells, Cultured (PMID 23774263)
- Rosmarinic Acid inhibits the reaction [[lead acetate results in increased abundance of Lead] which results in increased reactive oxygen species biosynthetic process], in Hep G2 Cells (PMID 31610155)
- Rosmarinic Acid affects reactive oxygen species metabolic process, in Skin, Cell Line, Tumor, Intracellular Space (PMID 36863647)
- Rosmarinic Acid affects reactive oxygen species metabolic process, in Skin, Cell Line, Tumor, Extracellular Space (PMID 36863647)
- [Rosmarinic Acid affects reactive oxygen species metabolic process] which results in decreased abundance of Reactive Oxygen Species, in Skin, Cell Line, Tumor, Intracellular Space (PMID 36863647)
- [Rosmarinic Acid affects reactive oxygen species metabolic process] which results in decreased abundance of Reactive Oxygen Species, in Skin, Cell Line, Tumor, Extracellular Space (PMID 36863647)
- Rosmarinic Acid inhibits the reaction [Tetradecanoylphorbol Acetate affects regulation of ERK1 and ERK2 cascade], in Human Umbilical Vein Endothelial Cells, Cells, Cultured (PMID 23774263)
- Rosmarinic Acid inhibits the reaction [Tetradecanoylphorbol Acetate affects regulation of JNK cascade], in Human Umbilical Vein Endothelial Cells, Cells, Cultured (PMID 23774263)
- Rosmarinic Acid results in increased regulation of mitochondrial membrane potential, in Skin, Cell Line, Tumor, Mitochondria (PMID 36863647)
- Rosmarinic Acid inhibits the reaction [Tetradecanoylphorbol Acetate affects regulation of p38MAPK cascade], in Human Umbilical Vein Endothelial Cells, Cells, Cultured (PMID 23774263)
- Rosmarinic Acid results in decreased wound healing, spreading of cells, in Skin, Cell Line, Tumor (PMID 36863647)
